Pathway figure: Sophocarpine exerted its inhibitory effect on CRPC cells by antagonizing the PI3K/AKT/mTOR signaling pathway
Paper: Sophocarpine inhibits tumor progression by antagonizing the PI3K/AKT/mTOR signaling pathway in castration-resistant prostate cancer. Min Weng, et al. PeerJ. 2022;10:e14042. PMC9484452, F7
Text mining of the figure suggests these Homo sapiens genes: PIK3CA, PIK3CB, PIK3CD, PIK3CG, PIK3R3, PIK3R4, PIK3R5, PIK3R6, PIK3R1, PIK3R2, AKT1, AKT2, AKT3, MTOR, ITK, SLC22A3

Caption: Sophocarpine suppressed the PI3K/AKT/mTOR pathway to exert its antitumor effect. Black line, promotion; red line, inhibition.
